Crk: innate immunity interactions
Curated in InnateDB. Organism: Mus musculus.

Crk interacts with Zap70 (physical association). anti bait coimmunoprecipitation, thymocyte, PMID 21037577
Pik3r1 physically interacts with Crk (physical interaction). coimmunoprecipitation, fibroblast, PMID 12878163
Syk physically interacts with Crk (physical interaction). gst pull down, B cell, B-lymphoma cell line, PMID 7797565